Environmental sources and human exposure of MNPs
Neurotoxicity
of Micro- and Nanoplastics: A Comprehensive
Review of Central Nervous System Impacts. Qianwen Ma, et al. Environ Health (Wash). 2025 Aug 21;4(1). PMC12813711, F1

Environmental sources and human exposure of MNPs. Types, sources, exposure methods, and processes associated with MNPs. The classification of plastics relies on the SPI (Society of the Plastics Industry) code, developed by the American Plastics Industry Association to categorize plastic products. Human exposure to MNPs can occur via the digestive tract, respiratory tract, and skin contact. MNPs can infiltrate intestinal and alveolar epithelial cells, enabling their entry into systemic circulation and eventual migration to the brain. Due to their diminutive size, MNPs may be capable of directly traversing the BBB through the olfactory nerve pathway
